Curated chemical-gene interactions, Comparative Toxicogenomics Database
Organism: Oreochromis mossambicus

Interactions in context:
- the compound inhibits the reaction [benthiocarb results in decreased activity of ACHE protein] (PMID 2743920)

Compound: Dexamethasone (MeSH D003907)
